Relations of Homo sapiens CLEC3B in Comparative Toxicogenomics Database, through Pathway Commons
This database curates links between chemicals and genes. Its gene-to-gene pairs are inferred by rule, often only because both genes are linked to the same chemical, so the cited papers may not show a direct effect.

CLEC3B has its expression controlled by FST [PMID 23589129]; INS [PMID 28628672].
CLEC3B has its state changed by ATOX1 [PMID 23896426, 32278528]; ATP7A [PMID 11350187, 14985339, 15467011, 15923132, 21336677, 23345593 and 5 more]; ATP7B [PMID 16549536, 23896426, 24368744, 24522273, 32278528]; CLDN3 [PMID 23053666, 23896426]; CLDN4 [PMID 23053666, 23896426]; MTHFR [PMID 23896426, 24583748]; SCO1 [PMID 21563821, 23896426]; SCO2 [PMID 21563821, 23345593, 23896426]; SELENBP1 [PMID 23720494, 23896426]; SLC31A1 [PMID 23896426, 25594011, 32278528]; SLC31A2 [PMID 23896426, 24522273]; SMIM1 [PMID 23720494, 23896426].
CLEC3B is affected by 17beta-estradiol [PMID 20226447]; 3-isobutyl-1-methyl-7H-xanthine [PMID 28628672]; Arsenic [PMID 25304211, 27838757]; Copper; Resveratrol [PMID 23557933]; Selenium [PMID 19244175]; Vitamin E [PMID 19244175]; aristolochic acid A [PMID 33212167]; benzo[a]pyrene [PMID 27901495]; benzo[a]pyrene diol epoxide I [PMID 20382639]; bis(2-ethylhexyl) phthalate [PMID 31163220]; bisphenol A [PMID 20678512, 28628672, 30951980, 33376534]; calcitriol [PMID 21592394, 23589129]; calcium dichloride [PMID 25824407]; clothianidin [PMID 31626844]; cyclosporin A [PMID 20106945]; dexamethasone [PMID 25047013, 28628672]; dioxygen [PMID 26516004]; doxorubicin [PMID 29803840]; indometacin [PMID 28628672]; nickel atom [PMID 25583101]; progesterone [PMID 20226447]; silicon dioxide [PMID 23806026]; testosterone [PMID 21592394]; versicolorin A [PMID 32106047].